QSER1
Organism: Homo sapiens
Identifier: Q2KHR3
Protein name: Glutamine and serine-rich protein 1

Regulation collected from pathway and interaction resources:
- ATM (Serine-protein kinase ATM) acts on QSER1 [SPIKE; PMID 17525332]
- MYC (Myc proto-oncogene protein) activates QSER1 [SPIKE; PMID 17093053]
- FOXP3 (Forkhead box protein P3) regulates transcription of QSER1 [HTRIdb; PMID 20554955]

Intercellular roles and location: intracellular